Ortholog: succinyl-CoA:(S)-malate CoA-transferase subunit A
KEGG ortholog K14471
Symbol: smtA1
EC: 2.8.3.22

Reactions catalysed:
Succinyl-CoA + (S)-Malate <=> Succinate + L-Malyl-CoA (R00406)
Succinyl-CoA + (S)-2-Methylmalate <=> Succinate + (3S)-Citramalyl-CoA (R03154)

Pathways:
C5-Branched dibasic acid metabolism (map00660)
Carbon fixation pathways in prokaryotes (map00720)
Metabolic pathways (map01100)
Biosynthesis of secondary metabolites (map01110)
Microbial metabolism in diverse environments (map01120)
Carbon metabolism (map01200)

Modules:
3-Hydroxypropionate bi-cycle (M00376)

Functional classification:
Enzymes > 2. Transferases > 2.8  Transferring sulfur-containing groups > 2.8.3  CoA-transferases > 2.8.3.22  succinyl-CoA---L-malate CoA-transferase

Cross-references:
COG: COG1804

References:
Friedmann S et al. Properties of succinyl-coenzyme A:L-malate coenzyme A transferase and its role in the autotrophic 3-hydroxypropionate cycle of Chloroflexus aurantiacus. J Bacteriol 188:2646-55 (2006) doi:10.1128/JB.188.7.2646-2655.2006
Zarzycki J et al. Identifying the missing steps of the autotrophic 3-hydroxypropionate CO2 fixation cycle in Chloroflexus aurantiacus. Proc Natl Acad Sci U S A 106:21317-22 (2009) doi:10.1073/pnas.0908356106
